A compound

Properties:
- Formula: C10H14O2
- Exact mass: 166.0994
- Mol weight: 166.22

The compound described above: 4-(4-Hydroxyphenyl)-2-butanol
KEGG compound C17690
Also called: 4-HPB; Rhododendrol; Betuligenol

Cross-references:
- PubChem: 96024030
- ChEBI: 81278
- NIKKAJI: J318.011E
